Caption: Effects of anoxia on carbohydrate metabolism in rice coleoptiles. Data mining of the transcriptome of aerobic and anoxic coleoptiles allowed the identification of the genes involved in starch and Suc metabolism, sugar transport, and glycolysis. Genes showing a statistically significant change in expression when the aerobic dataset was compared with the anoxic dataset (see “Materials and Methods”) are reported on the metabolic pathway shown in this figure. Dotted lines summarize metabolic steps catalyzed by several enzymes. Red arrows highlight the metabolic steps that, based on transcripts level changes, are strongly up-regulated under anoxia, whereas blue arrows indicate down-regulation. It should be remarked that increased mRNA level relative to an enzymatic step does not necessarily imply increased activity of the enzyme in vivo. The fold change (nX, air versus anoxia) is shown together with the gene abbreviation (see text). Fold changes are means of two biological replicates.
Paper: Transcript Profiling of the Anoxic Rice Coleoptile. Rasika Lasanthi-Kudahettige, et al. Plant Physiol. 2007 May;144(1):218-231. PMC1913783, F2
Pathway figure: Anoxia on carbohydrate metabolism in rice coleoptiles
